Lrg1: innate immunity interactions
Curated in InnateDB. Organism: Mus musculus.

Cebpa interacts with Lrg1 (physical association; Lrg1 dna). chromatin immunoprecipitation assay, common myeloid progenitor, hematopoietic cell line, PMID 18272588
Cebpe interacts with Lrg1 (physical association; Lrg1 dna). chromatin immunoprecipitation assay, common myeloid progenitor, hematopoietic cell line, PMID 18272588
Sfpi1 interacts with Lrg1 (physical association; Lrg1 dna). chromatin immunoprecipitation assay, common myeloid progenitor, hematopoietic cell line, PMID 18272588